Possible Homo sapiens genes, matched automatically to the figure's text: CDK1, MTOR, CDK4, RB1, CDK2

Caption: Key signalling pathways targeted by a combination of PI3Ki (PIK-75) and CDKi (dinaciclib). Dinaciclib inhibits the progression through the cell cycle by supressing the signalling of CDK2 (G1/S and S/G2 transition) and CDK1 (G2/M transition) and stalling at the respective checkpoints. PIK-75, a dual inhibitor of DNA−PK and PI3K, also can promote cell cycle arrest in G2− or G1−phase via the induction of DNA damage or through interference with CDK4/6 (AKT−GSK−3β−CDK4/6 axis), respectively. Independently of the cell cycle modulating effect of PIK-75, PIK-75 can inhibit cell motility and reduce cell survival by decreasing phospho−AKT levels. Red crosses indicate cellular perturbation elicited by the drug treatment
Paper: PIK Your Poison: The Effects of Combining PI3K and CDK Inhibitors against Metastatic Cutaneous Squamous Cell Carcinoma In Vitro. Jay R. Perry, et al. Cancers (Basel). 2024 Jan;16(2). PMC10814950, F8
Pathway figure: Key signalling pathways targeted by a combination of PI3Ki (PIK-75) and CDKi (dinaciclib)
